# zntA

Organism: Escherichia coli K-12 MG1655
Source: RegulonDB 14.5
Location: 3606451-3608649, forward strand
Promoter sequences: the transcription start is the capital letter

Genes in order:
1. zntA (b3469): Zn2+/Cd2+/Pb2+ exporting P-type ATPase

Transcription units:
- zntA, from promoter zntAp (sigma70), start -29 from zntA, sequence ctcgctgtatctctgataaaacttgactctggagtcgactccagagtgtatccttcggttAatgagaaaaaacttaaccgg; activated by ZntR-Zn2+; repressed by ZntR-Zn2+. Unrated evidence, PMID 16159766.
